Organism: Methylibium petroleiphilum (strain ATCC BAA-1232 / LMG 22953 / PM1)

Sub-pathway: N-acetyl-alpha-D-glucosamine 1-phosphate from alpha-D-glucosamine 6-phosphate (route II)
Step 2 of 2: Bifunctional protein GlmU, gene glmU (Mpe_A0557), UniProt A2SD80, EC 2.7.7.23, 2.3.1.157
  alpha-D-glucosamine 1-phosphate + acetyl-CoA = N-acetyl-alpha-D-glucosamine 1-phosphate + CoA + H(+) [RHEA:13725]
  N-acetyl-alpha-D-glucosamine 1-phosphate + UTP + H(+) = UDP-N-acetyl-alpha-D-glucosamine + diphosphate [RHEA:13509]
  Cofactors: Mg(2+)
  Location: Cytoplasm
  Evidence for the pathway: by sequence model

Sub-pathway: UDP-N-acetyl-alpha-D-glucosamine from N-acetyl-alpha-D-glucosamine 1-phosphate
Step 1 of 1: Bifunctional protein GlmU, gene glmU (Mpe_A0557), UniProt A2SD80, EC 2.7.7.23, 2.3.1.157
  alpha-D-glucosamine 1-phosphate + acetyl-CoA = N-acetyl-alpha-D-glucosamine 1-phosphate + CoA + H(+) [RHEA:13725]
  N-acetyl-alpha-D-glucosamine 1-phosphate + UTP + H(+) = UDP-N-acetyl-alpha-D-glucosamine + diphosphate [RHEA:13509]
  Cofactors: Mg(2+)
  Location: Cytoplasm
  Evidence for the pathway: by sequence model

Pathway: UDP-N-acetyl-alpha-D-glucosamine biosynthesis (nucleotide-sugar biosynthesis) in Methylibium petroleiphilum (strain ATCC BAA-1232 / LMG 22953 / PM1).
